huanglian
Rattus norvegicus, Comparative Toxicogenomics Database, MeSH C494417

Interactions in context:
- [xiongshao co-treated with huanglian] affects the expression of and affects the secretion of CRP protein (PMID 20694780)
- [xiongshao co-treated with huanglian] affects the expression of and affects the secretion of MMP9 protein (PMID 20694780)
- [xiongshao co-treated with huanglian] affects the expression of and affects the secretion of PLAT protein (PMID 20694780)
- [xiongshao co-treated with huanglian] affects the expression of and affects the secretion of SELP protein (PMID 20694780)
